Urea degradation in Helicobacter pylori (strain DSM 105292 / G27)

Class: Nitrogen metabolism

Sub-pathway: CO(2) and NH(3) from urea (urease route)
Step 1 of 1: Urease subunit beta, gene ureB (HPG27_67), UniProt B5Z674, EC 3.5.1.5
  urea + 2 H2O + H(+) = hydrogencarbonate + 2 NH4(+) [RHEA:20557]
  Cofactors: Ni cation
  Location: Cytoplasm
  Evidence for the pathway: by sequence model
